L-Glutamate <=> Poly-gamma-D-glutamate
KEGG reaction R00263

Equation:
L-Glutamate <=> Poly-gamma-D-glutamate

Compounds:
* L-Glutamate (C00025, C5H9NO4)
* Poly-gamma-D-glutamate (C05723, (C5H7NO3)n)

Comment:
* multi-step reaction
